# Cytosine deaminase (codA, PA0437); also called Cytosine aminohydrolase

Organism: Pseudomonas aeruginosa PAO1
Location: Cytoplasmic
General function: Involved in hydrolase activity, acting on carbon-nitrogen (but not peptide) bonds
Specific function: Cytosine + H(2)O = uracil + NH(3)

## Reactions
Creatinine + Water <=> N-Methylhydantoin + Ammonia

## Metabolites
5-Methylcytosine; Ammonia; Ammonium; Cytosine; Hydrogen ion; Thymine; Uracil; Water

## Gene Ontology
Function: catalytic activity; hydrolase activity; hydrolase activity, acting on carbon-nitrogen (but not peptide) bonds